Pathway figure: Environmental impacts on genotype–phenotype–fitness relationships
Paper: Plasticity and environment-specific relationships between gene expression and fitness in Saccharomyces cerevisiae. Mohammad A. Siddiq, et al. Nat Ecol Evol. 2024 Nov 13;8(12). PMC11618099, F1

Caption: a, Schematic showing that genotype and environment both influence phenotype. Phenotype and environment determine an organism’s relative fitness. The grey dotted line connecting fitness to genotype reflects reproduction and potential evolutionary changes in allele frequencies from one generation to the next. b, Allelic variation for a gene’s promoter (arrowheads indicate transcription start site) is shown under genotype, leading to variation in the gene’s expression (curvy lines represent differences in RNA abundance in budding yeast cells), shown under phenotype, and variation in the abundance of different yeast genotypes due to differences in expression, shown under fitness. Hypothetical differences in RNA abundance and relative fitness between two environments (A and B) are also shown. c,d, A case where the alternate allele has no expression plasticity but environment-specific fitness effects (c) and a case where expression plasticity of the alternate allele results in the same fitness in both environments (d). Considering the wild-type and alternate alleles together, c shows a genotype-by-environment interaction for fitness but not expression (Extended Data Fig. 1a,b), and d shows a genotype-by-environment interaction for expression but not fitness (Extended Data Fig. 1c,e). Solid lines show the relationship between expression of a focal gene and fitness in two environments (green, environment A; purple, environment B). Black dot indicates expression and fitness of a ‘wild-type’ promoter allele, with both values defined as 1. Green and purple dots indicate expression and fitness of the same alternative promoter allele in environment A (green) and environment B (purple), with expression and fitness defined relative to the wild-type allele. The green and purple dotted arrows highlight the effects of genetic differences between the wild-type and alternative promoter alleles on gene expression and fitness in each environment. e, Abbreviated metabolic pathway illustrating how the carbon sources used in this study (glucose, galactose, glycerol and ethanol) relate to the glycolysis/gluconeogenesis pathway. TDH3p catalyses the interconversion of glyceraldehyde-3-phosphate (GAP) to 1,3-biphosphoglycerate (1,3BPG), as shown by the double-headed black arrow. Grey arrows highlight other metabolic steps; multiple grey arrows indicate reactions catalysed by two or more enzymes. Fit., fitness; Exp., expression; G6P, glucose 6-phosphate
